TGFB1-mediated signaling pathway (Human)
GO-CAM causal activity model. Organism: Homo sapiens.
Gene products: SMAD2, TGFB1, TGFBR1, TGFBR2

Activities in causal order:
1. cytokine activity, enabled by TGFB1 [direct assay: PMID 32644293]
   input: TGFBR2 [PMID 20207738]
   occurs in: extracellular region [PMID 32644293]
   part of: transforming growth factor beta receptor signaling pathway [PMID 32644293]
   directly positively regulates (+) step 2 (TGFBR2 transforming growth factor beta receptor activity, type II) [direct assay: PMID 32644293]

2. transforming growth factor beta receptor activity, type II, enabled by TGFBR2 [direct assay: PMID 7774578]
   input: TGFBR1 [PMID 7774578]
   occurs in: plasma membrane [PMID 25893292]
   part of: transforming growth factor beta receptor signaling pathway [PMID 12015308]
   directly positively regulates (+) step 3 (TGFBR1 transforming growth factor beta receptor activity, type I) [direct assay: PMID 8635485]

3. transforming growth factor beta receptor activity, type I, enabled by TGFBR1 [direct assay: PMID 8752209]
   input: SMAD2 [PMID 9346908]
   occurs in: plasma membrane [PMID 21791611]
   part of: transforming growth factor beta receptor signaling pathway [PMID 11157754]
   directly positively regulates (+) step 4 (SMAD2 DNA-binding transcription factor activity) [direct assay: PMID 8752209]

4. DNA-binding transcription factor activity, enabled by SMAD2 [direct assay: PMID 17438144]
   occurs in: nucleus [PMID 16751101]
   part of: transforming growth factor beta receptor signaling pathway [PMID 18548003]